Pathway figure: In response to various stimuli such as infection or injury, mucosal epithelial barriers express a range of signals that ILC2s can integrate
Paper: ILC2s—Trailblazers in the Host Response Against Intestinal Helminths. Tiffany Bouchery, et al. Front Immunol. 2019;10:623. PMC6458269, F1
Automatic matches of the figure's words to Homo sapiens gene names (unchecked): IL33, TSLP, IL25, VIP

Caption: In response to various stimuli such as infection or injury, mucosal epithelial barriers express a range of signals that ILC2s can integrate. The most studied and thought to be of utmost importance pathway of activation of ILC2 is formed by the “alarmins,” IL-33, TSLP, and IL-25 that cause release of the canonical IL-13, IL-5, and amphiregulin cytokines expression. Upon damage, necrotic epithelial cells can release IL-33 while apoptotic epithelial cells, can release ATP, that further activates mast cells to release IL-33. Alternatively, epithelial cells can release TSLP or the newly identified and specialized chemosensory epithelial cells, namely tuft cells, can release IL-25. Recently mucosal sensory nervous system has been shown to detect helminths and protists and release in response Neuromedin (Nmu) or vasoactive intestinal polypeptide (VIP) that can both activates by themselves ILC2s or synergise with alarmins to potentiate ILC2 response. Finally, some cytokines and lipid mediators have emerged as potential controllers of ILC2s, with the prostaglandin PGI2 and the lipoxin LXA4 limiting ILC2 cytokines release, while the prostaglandin PGD2 and the leukotriene LTD4 can potentiate the same cytokine expression. The regulatory IL-27 cytokines as well as Interferon (IFN)g can dampen ILC2 activation.
